Text mining of the figure suggests these Homo sapiens genes: NOTCH1, PIK3IP1, RORA, AR, ELK1, STAT3, DDB2

Caption: EZH2 transcription is activated by transcription factors like E2F or ELK1. On the post-transcriptional level miR-101 and miR-26a have been shown to decrease EZH2 and therefore their down regulation also leads to EZH2 overexpression. Activity of EZH2 is regulated by AKT-mediated phosphorylation. C-myc leads to PTEN upregulation inhibiting the PI3K/AKT signaling pathway resulting a decreased inhibition of EZH2. Increased activity of EZH2 then leads to upregulated H3K27 methylation resulting in repression of tumor suppressor genes. This catalytic function is antagonized by NOTCH1. Non-catalytic or PRC2-independent roles for EZH2 include enhancing STAT3 activity, interaction with transcription factors, or stabilization of DDB promoting nucleotide excision repair.
Paper: EZH2-targeted therapies in cancer: hype or a reality. Marie-Lisa Eich, et al. Cancer Res. ;80(24):5449-5458. PMC8323716, F1
Pathway figure: Aberration of EZH2 signaling in cancer
